Reaction: H2O + p-Nitrophenyl caproate <-> Hexanoate + p-Nitrophenol (SABIO-RK)
MetaNetX Reaction: MNXR133082

Alicyclobacillus acidocaldarius: carboxylesterase (EC 3.1.1.1). Source: Residues at the active site of the esterase 2 from Alicyclobacillus acidocaldarius involved in substrate specificity and catalytic activity at high temperature (PMID 11447219).
  p-Nitrophenyl caproate + H2O => Hexanoate + p-Nitrophenol
  H2O + p-Nitrophenyl caproate => p-Nitrophenol + Hexanoate
  H2O + p-Nitrophenyl caproate => Hexanoate + p-Nitrophenol; rate law Michaelis-Menten; recombinant; pH 7.1, 70 °C; kcat/Km(p-Nitrophenyl caproate) 1.5e+07 M^-1 s^-1, kcat 3420 s^-1, Km(p-Nitrophenyl caproate) 0.00022 M
  p-Nitrophenyl caproate + H2O => p-Nitrophenol + Hexanoate; inhibited by 2-Propanol; rate law Competitive inhibition; recombinant; pH 7.1, 70 °C; Ki(2-Propanol) 0.113 M, concentration(p-Nitrophenyl caproate) 1.25e-05 to 0.0003 M, concentration(2-Propanol) 0.39 to 0.98 M
  H2O + p-Nitrophenyl caproate => p-Nitrophenol + Hexanoate; inhibited by HEPES; rate law Competitive inhibition; recombinant; pH 7.1, 70 °C; concentration(p-Nitrophenyl caproate) 1e-05 to 0.00016 M, concentration(HEPES) 0.2 to 0.8 M, Ki(HEPES) 0.78 M
Alicyclobacillus acidocaldarius: carboxylesterase (EC 3.1.1.1), Q7M0L6. Source: A substrate-induced switch in the reaction mechanism of a thermophilic esterase: kinetic evidences and structural basis (PMID 14617621).
  H2O + p-Nitrophenyl caproate => Hexanoate + p-Nitrophenol; inhibited by 1-Hexadecanesulfonyl chloride; rate law Irreversible inactivation; recombinant; pH 7.1, 30 °C; Ki(1-Hexadecanesulfonyl chloride) 3.5e-07 M, concentration(1-Hexadecanesulfonyl chloride) 0 to 1.2e-05 M, concentration(p-Nitrophenyl caproate) 0.00016 M, rate const. 0.013 s^-1
  H2O + p-Nitrophenyl caproate => Hexanoate + p-Nitrophenol; inhibited by 1-Hexadecanesulfonyl chloride
Bacillus subtilis: Carboxylic ester hydrolases (EC 3.1.1).
  H2O + p-Nitrophenyl caproate => p-Nitrophenol + Hexanoate
Bacillus subtilis: carboxylesterase (EC 3.1.1.1). Source: A novel esterase from Bacillus subtilis (RRL 1789): purification and characterization of the enzyme (PMID 16269247).
  H2O + p-Nitrophenyl caproate => p-Nitrophenol + Hexanoate; rate law Michaelis-Menten; pH 7.5, 37 °C; concentration(p-Nitrophenyl caproate) 0 to 0.02 M, Km(p-Nitrophenyl caproate) 8e-06 M
Escherichia coli: Carboxylic ester hydrolases (EC 3.1.1), aes (P23872). Source: An esterase from Escherichia coli with a sequence similarity to hormone-sensitive lipase (PMID 9576853).
  H2O + p-Nitrophenyl caproate => Hexanoate + p-Nitrophenol; rate law Michaelis-Menten; recombinant; pH 7.1, 25 °C; Km(p-Nitrophenyl caproate) 0.00022 M, kcat/Km(p-Nitrophenyl caproate) 2.82e+04 M^-1 s^-1, kcat 6.2 s^-1
Escherichia coli: carboxylesterase (EC 3.1.1.1), bioH (P13001). Source: Integrating structure, bioinformatics, and enzymology to discover function: BioH, a new carboxylesterase from Escherichia coli (PMID 12732651).
  p-Nitrophenyl caproate + H2O => p-Nitrophenol + Hexanoate; rate law Michaelis-Menten; recombinant; pH 8, 37 °C; Km(p-Nitrophenyl caproate) 0.00025 ± 2e-05 M, kcat/Km(p-Nitrophenyl caproate) 1.6e+04 M^-1 s^-1, kcat 4 ± 0.1 s^-1
Escherichia coli: S-formylglutathione hydrolase (EC 3.1.2.12), yeiG (P33018). Source: Molecular basis of formaldehyde detoxification. Characterization of two S-formylglutathione hydrolases from Escherichia coli, FrmB and YeiG (PMID 16567800).
  p-Nitrophenyl caproate + H2O => p-Nitrophenol + Hexanoate; rate law Michaelis-Menten; recombinant; pH 8, 37 °C; Vmax 1.067e-05 ± 1.333e-06 mol s^-1 g^-1, kcat/Km(p-Nitrophenyl caproate) 520 M^-1 s^-1, kcat 0.49 ± 0.04 s^-1, concentration(p-Nitrophenyl caproate) 5e-06 to 0.0015 M, concentration(unknown compound) 0.002 to 0.01 mg/ml, Km(p-Nitrophenyl caproate) 0.00095 ± 1e-05 M
Geobacillus stearothermophilus: carboxylesterase (EC 3.1.1.1), est (Q06174). Source: Molecular cloning and characterization of two thermostable carboxyl esterases from Geobacillus stearothermophilus (PMID 15033540).
  H2O + p-Nitrophenyl caproate => Hexanoate + p-Nitrophenol; rate law Michaelis-Menten; recombinant; pH 8.5, 60 °C; Km(p-Nitrophenyl caproate) 2.16e-06 M, kcat 38 s^-1, concentration(p-Nitrophenyl caproate) 0 to 0.0005 M
Geobacillus stearothermophilus: carboxylesterase (EC 3.1.1.1), Q8GCC7. Source: Molecular cloning and characterization of two thermostable carboxyl esterases from Geobacillus stearothermophilus (PMID 15033540).
  p-Nitrophenyl caproate + H2O => p-Nitrophenol + Hexanoate; rate law Michaelis-Menten; recombinant; pH 8.5, 60 °C; kcat 39.76 s^-1, concentration(p-Nitrophenyl caproate) 0 to 0.0005 M, Km(p-Nitrophenyl caproate) 5e-07 M
Ideonella sakaiensis: Carboxylic ester hydrolases (EC 3.1.1), ISF6_4831 (A0A0K8P6T7). Source: Structural and functional characterization of polyethylene terephthalate hydrolase from Ideonella sakaiensis (PMID 30502092).
  p-Nitrophenyl caproate + H2O => Hexanoate + p-Nitrophenol; recombinant; pH 8, 30 °C; concentration(p-Nitrophenyl caproate) 5e-05 to 0.0005 M, concentration(unknown compound) 7e-06 M, Km(p-Nitrophenyl caproate) 5.28e-05 M, kcat/Km(p-Nitrophenyl caproate) 2.549e+07 M^-1 s^-1, kcat 1345 s^-1
Lactobacillus casei: carboxylesterase (EC 3.1.1.1).
  p-Nitrophenyl caproate + H2O => Hexanoate + p-Nitrophenol; recombinant; pH 5.5, 25 °C; concentration(unknown compound) 0.00017 to 0.0022 mg/ml, Km(p-Nitrophenyl caproate) 3.4e-05 M, Vmax 5.667e-05 mol s^-1 g^-1, concentration(p-Nitrophenyl caproate) 3.9e-06 to 0.004 M, Vmax/Km(p-Nitrophenyl caproate) 1.667 l g^-1 s^-1
Lactobacillus casei: arylesterase (EC 3.1.1.2), Q7WZT5. Source: Nucleotide sequencing, purification, and biochemical properties of an arylesterase from Lactobacillus casei LILA (PMID 12939078).
  p-Nitrophenyl caproate + H2O => Hexanoate + p-Nitrophenol; recombinant; pH 7.5, 35 °C; concentration(unknown compound) 6.4e-05 to 0.003 mg/ml, Vmax 0.0002667 mol s^-1 g^-1, Km(p-Nitrophenyl caproate) 2.9e-05 M, concentration(p-Nitrophenyl caproate) 3.9e-06 to 0.004 M, Vmax/Km(p-Nitrophenyl caproate) 9.167 l g^-1 s^-1
Lactobacillus helveticus: arylesterase (EC 3.1.1.2), estA (Q9LAH7). Source: Nucleotide sequencing, purification, and biochemical properties of an arylesterase from Lactobacillus casei LILA (PMID 12939078).
  H2O + p-Nitrophenyl caproate => Hexanoate + p-Nitrophenol; recombinant; pH 7.5, 30 °C; Km(p-Nitrophenyl caproate) 6.5e-05 M, concentration(p-Nitrophenyl caproate) 3.9e-06 to 0.004 M, Vmax 5.667e-05 mol s^-1 g^-1, Vmax/Km(p-Nitrophenyl caproate) 0.85 l g^-1 s^-1, concentration(unknown compound) 6.4e-05 to 0.003 mg/ml
Lactococcus lactis subsp. cremoris: carboxylesterase (EC 3.1.1.1), estA (A2RMI9). Source: Intracellular esterase from Lactobacillus casei LILA: nucleotide sequencing, purification, and characterization (PMID 12741535).
  p-Nitrophenyl caproate + H2O => Hexanoate + p-Nitrophenol; recombinant; pH 7.5, 30 °C; concentration(p-Nitrophenyl caproate) 3.9e-06 to 0.004 M, Vmax 0.001033 mol s^-1 g^-1, concentration(unknown compound) 0.00017 to 0.0022 mg/ml, Vmax/Km(p-Nitrophenyl caproate) 8.667 l g^-1 s^-1, Km(p-Nitrophenyl caproate) 0.00012 M
Pseudomonas chlororaphis: Carboxylic ester hydrolases (EC 3.1.1), pueB (Q9R9H2).
  p-Nitrophenyl caproate + H2O => p-Nitrophenol + Hexanoate
Sphingobium wenxiniae: pyrethroid hydrolase (EC 3.1.1.88), pytH (C0LA90). Source: Cloning of a novel pyrethroid-hydrolyzing carboxylesterase gene from Sphingobium sp. strain JZ-1 and characterization of the gene product (PMID 19581484).
  H2O + p-Nitrophenyl caproate => p-Nitrophenol + Hexanoate; rate law Michaelis-Menten; recombinant; pH 7.5, 37 °C; kcat/Km(p-Nitrophenyl caproate) 1.5e+05 ± 1e+04 M^-1 s^-1, kcat 49 ± 2 s^-1, Km(p-Nitrophenyl caproate) 0.000325 ± 1.5e-05 M
Thermobifida alba: cutinase (EC 3.1.1.74), est2 (F7IX06). Source: Biochemical and genetic analysis of a cutinase-type polyesterase from a thermophilic Thermobifida alba AHK119 (PMID 22183084).
  H2O + p-Nitrophenyl caproate => p-Nitrophenol + Hexanoate; recombinant; pH 6, 37 °C; Km(p-Nitrophenyl caproate) 0.00237 ± 0.00012 M, kcat 3.28 ± 0.15 s^-1, kcat/Km(p-Nitrophenyl caproate) 1380 ± 140 M^-1 s^-1, Vmax 0.0001055 ± 4.833e-06 mol s^-1 g^-1